coccolysin
EC 3.4.24.30
Class: Hydrolases > Acting on peptide bonds (peptidases) > Metalloendopeptidases
Also called: Streptococcus thermophilus intracellular proteinase; EM 19000

Reaction
* Preferential cleavage: !Leu, !Phe, !Tyr, !Ala

Comment
* A 30 kDa endopeptidase found intracellularly in S. thermophilus [1] and S. diacetilactis [2] and in the medium of S. faecalis [3,4]. In peptidase family M4 (thermolysin family). Formerly included in EC 3.4.24.4

Orthologs
* coccolysin (gelE, K08605)

History
* EC 3.4.24.30 created 1972 as EC 3.4.24.4, part transferred 1992 to EC 3.4.24.30

References
* Desmazeaud MJ. [General properties and specificity of action of a neutral intracellular endopeptidase from Streptococcus thermophilus] Biochimie 56:1173-81 (1974) PMID:4451671
* Desmazeaud MJ and Zevaco C. General properties and substrate specificity of an intracellular neutral protease from Streptococcus diacetilactis. Ann Biol Anim Biochem Biophys 16:851-868 (1976)
* Smith RA et al. The purification and properties of a fibrinolytic neutral metalloendopeptidase from Streptococcus faecalis. Arch Biochem Biophys 202:629-38 (1980) PMID:6779709
* Makinen PL et al. Purification and substrate specificity of a strongly hydrophobic extracellular metalloendopeptidase ("gelatinase") from Streptococcus faecalis (strain 0G1-10). J Biol Chem 264:3325-34 (1989) PMID:2536744
